CD95: pathway-derived functional interactions
Reactome functional interaction network. Organism: Homo sapiens.

CD95 acts on [activation, same reaction] CFLAR.
CD95 acts on [activation] CASP7, MAP2K4, MAP2K6, MAP2K7.
CD95 is acted on by [activation] CDK4.
CD95 is functionally linked, without direction, to [same complex, shared input] FAF1, FASLG.
CD95 is functionally linked, without direction, to [same complex] CASP10, FADD.
CD95 is inhibited by (-) [inhibition] HSPB1, PTPN11.